Automatic matches of the figure's words to Homo sapiens gene names (unchecked): PIK3CB, MAPK1, MAPK3, NFKB1, PIK3CG, PIK3R4, IL12A, PIK3CA, PIK3R6, PIK3R5, PIK3R3, PIK3CD, IRF1, IL12B

Caption: Summary of calcium influx- and phosphoinositide 3-kinase (PI 3-kinase)-dependent mechanisms of negative regulation of interleukin (IL)-12 p40 and p35 gene induction. The induction of both subunits of bioactive IL-12 p70 is negatively regulated by independent calcium influx and PI 3-kinase (PI 3-K) pathways. Calcium influx suppresses interferon regulatory factor-1 (IRF-1) induction via an Erk mitogen-activated protein kinase (MAPkinase)-dependent mechanism. Erk-independent negative regulation of p35 may occur via suppression of the nuclear factor (NF)-κB pathway. PI 3-kinase-mediated suppression of both p40 and p35 is Erk-independent, but may act via suppression of other MAPkinases [p38, c-Jun N-terminal protein kinase (JNK)].
Paper: Differential regulation of interleukin-12 p40 and p35 induction via Erk mitogen-activated protein kinase-dependent and -independent mechanisms and the implications for bioactive IL-12 and IL-23 responses. Helen S Goodridge, et al. Immunology. 2003 Jul;109(3):415-425. PMC1782981, F8
Pathway figure: Summary of calcium influx- and phosphoinositide 3-kinase (PI 3-kinase)-dependent mechanisms of negative regulation of interleukin (IL)-12 p40 and p35 gene induction
